Isopimaric acid (cpd06014) in ModelSEED biochemistry

formula C20H29O2, charge -1, mass 301.0; SMILES C=C[C@@]1(C)CC[C@H]2C(=CC[C@@H]3[C@]2(C)CCC[C@@]3(C)C(=O)[O-])C1; InChIKey MXYATHGRPJZBNA-KRFUXDQASA-M

Synonyms: (13S)-pimara-7,15-dien-18-oate; (13alpha)-pimara-7,15-dien-18-oate; IpA; isopimarate; isopimarate anion

KEGG C09118; MetaCyc CPD-8729; ChEBI 58924

Formed in:
- Isopimaradienal => Isopimaric acid (rxn15979)
- NADPH + O2 + Isopimaradienal => H2O + NADP + Isopimaric acid (rxn24994, EC 1.14.13.-)
- 2 O2 + Isopimaradienol + 2 Reduced flavin <=> 3 H2O + 3 H+ + Isopimaric acid + 2 Flavin (rxn40550, EC 1.14.14.145)
- O2 + Isopimaradienal + Reduced flavin <=> H2O + 2 H+ + Isopimaric acid + Flavin (rxn46600)
- H2O + NADP + Isopimaradienal => NADPH + 2 H+ + Isopimaric acid (rxn49760)